b
Organism: Homo sapiens
Source: TFcensus, tfcensus class

Members (618):
1. ADNP, ADNP2, AEBP2, ARGFX, BATF3, BBX, BCL11A, BHLHE41, BNC2, CAMTA1, CAMTA2, CASZ1, CBLL2, CCR7, CERS3, CIZ1, CREB3L3, CUX1, DBX1, DBX2, DMBX1, DMRTA1, DMRTA2, DMRTB1, DMRTC2, DPF1, DPRX, DR1, DRAP1, DRGX, DUXA, EBF4, EGR4, EMX1, EN1, EN2, ESX1, ETV3L, EVX1, EVX2, FAM170A, FIZ1, FOXC2, FOXD2, FOXD4, FOXD4L1, FOXD4L3, FOXD4L4, FOXD4L6, FOXE3
2. FOXF1, FOXF2, FOXI3, FOXJ1, FOXJ3, FOXL1, FOXL2, FOXN3, FOXN4, FOXO1, FOXO3, FOXP3, FOXP4, FOXQ1, FOXR1, FOXR2, FOXS1, GBX1, GBX2, GFI1, GLIS2, GLIS3, GON4L, GPN1, GZF1, HDX, HES4, HES5, HLF, HMBOX1, HMX3, HOMEZ, IKZF2, IKZF4, IKZF5, INSM2, IRX5, ISX, JDP2, KCMF1, KLF14, KLF17, KLF3, KLF7, LBX2, LEUTX, LHX1, LHX5, LHX8, MECOM
3. MEOX1, MGA, MIDEAS, MIER3, MKX, MLLT1, MLLT3, MNX1, MYCL, MYNN, MYT1L, NEUROD4, NFIL3, NHLH1, NHLH2, NKX2-2, NKX2-4, NKX2-6, NKX2-8, NKX3-2, NOBOX, OLIG3, ONECUT3, OSR1, OSR2, OTP, OVOL1, OVOL2, PATZ1, PBX4, PEG3, PHF20, PKNOX2, PRDM10, PRDM12, PRDM13, PRDM14, PRDM15, PRDM16, PRDM6, PRDM8, PRDM9, RAX2, RCOR3, RERE, RFX4, RFX7, RFX8, RHOXF1, RHOXF2
4. RLF, SALL3, SALL4, SCRT2, SEBOX, SKOR2, SNAI3, SP110, SP140L, SP8, TAL1, TAL2, TBR1, TBX15, TBX18, TBX20, TBX22, TERB1, TFDP3, TOE1, TPRX1, TSC22D2, TSC22D4, TSHZ1, TSHZ2, UNCX, VENTX, VEZF1, WIZ, ZBED4, ZBTB1, ZBTB10, ZBTB11, ZBTB12, ZBTB16, ZBTB2, ZBTB20, ZBTB21, ZBTB22, ZBTB24, ZBTB25, ZBTB26, ZBTB3, ZBTB32, ZBTB34, ZBTB37, ZBTB39, ZBTB40, ZBTB41, ZBTB43
5. ZBTB44, ZBTB45, ZBTB46, ZBTB47, ZBTB49, ZBTB5, ZBTB6, ZBTB7C, ZBTB8A, ZBTB9, ZFAT, ZFHX2, ZFHX4, ZFP1, ZFP14, ZFP2, ZFP28, ZFP3, ZFP30, ZFP36L1, ZFP36L2, ZFP37, ZFP41, ZFP42, ZFP57, ZFP62, ZFP64, ZFP69, ZFP69B, ZFP82, ZFP91, ZIC3, ZIC4, ZIC5, ZIK1, ZIM2, ZIM3, ZKSCAN1, ZKSCAN2, ZKSCAN3, ZKSCAN4, ZKSCAN5, ZKSCAN7, ZKSCAN8, ZMAT3, ZNF100, ZNF101, ZNF107, ZNF112, ZNF114
6. ZNF117, ZNF121, ZNF124, ZNF131, ZNF132, ZNF133, ZNF134, ZNF135, ZNF136, ZNF137P, ZNF138, ZNF140, ZNF141, ZNF142, ZNF154, ZNF155, ZNF165, ZNF169, ZNF17, ZNF177, ZNF18, ZNF184, ZNF189, ZNF195, ZNF20, ZNF207, ZNF208, ZNF211, ZNF212, ZNF213, ZNF214, ZNF217, ZNF219, ZNF221, ZNF222, ZNF223, ZNF224, ZNF225, ZNF226, ZNF227, ZNF229, ZNF232, ZNF233, ZNF234, ZNF235, ZNF239, ZNF248, ZNF250, ZNF251, ZNF253
7. ZNF256, ZNF257, ZNF263, ZNF264, ZNF266, ZNF268, ZNF275, ZNF276, ZNF277, ZNF280A, ZNF280B, ZNF280C, ZNF280D, ZNF283, ZNF284, ZNF285, ZNF286A, ZNF287, ZNF292, ZNF296, ZNF300, ZNF302, ZNF304, ZNF311, ZNF317, ZNF318, ZNF319, ZNF320, ZNF324, ZNF326, ZNF329, ZNF331, ZNF333, ZNF334, ZNF335, ZNF337, ZNF33A, ZNF33B, ZNF34, ZNF341, ZNF343, ZNF345, ZNF347, ZNF354A, ZNF354B, ZNF354C, ZNF358, ZNF365, ZNF366, ZNF382
8. ZNF383, ZNF385B, ZNF385D, ZNF394, ZNF397, ZNF404, ZNF407, ZNF408, ZNF41, ZNF414, ZNF415, ZNF416, ZNF417, ZNF418, ZNF419, ZNF420, ZNF423, ZNF425, ZNF426, ZNF430, ZNF431, ZNF432, ZNF433, ZNF436, ZNF438, ZNF439, ZNF440, ZNF441, ZNF442, ZNF443, ZNF445, ZNF446, ZNF449, ZNF45, ZNF454, ZNF460, ZNF461, ZNF462, ZNF467, ZNF468, ZNF470, ZNF471, ZNF473, ZNF474, ZNF479, ZNF48, ZNF480, ZNF483, ZNF484, ZNF485
9. ZNF486, ZNF488, ZNF490, ZNF491, ZNF493, ZNF496, ZNF497, ZNF500, ZNF501, ZNF502, ZNF503, ZNF506, ZNF507, ZNF510, ZNF511, ZNF512, ZNF513, ZNF514, ZNF516, ZNF517, ZNF518A, ZNF519, ZNF521, ZNF524, ZNF526, ZNF527, ZNF529, ZNF530, ZNF532, ZNF536, ZNF540, ZNF541, ZNF542P, ZNF543, ZNF544, ZNF546, ZNF547, ZNF548, ZNF549, ZNF550, ZNF552, ZNF554, ZNF555, ZNF556, ZNF557, ZNF558, ZNF559, ZNF560, ZNF561, ZNF562
10. ZNF563, ZNF564, ZNF565, ZNF566, ZNF567, ZNF568, ZNF569, ZNF57, ZNF570, ZNF571, ZNF572, ZNF573, ZNF574, ZNF575, ZNF576, ZNF577, ZNF579, ZNF580, ZNF581, ZNF582, ZNF583, ZNF584, ZNF585A, ZNF585B, ZNF586, ZNF587, ZNF589, ZNF592, ZNF595, ZNF596, ZNF597, ZNF599, ZNF600, ZNF605, ZNF606, ZNF607, ZNF608, ZNF609, ZNF610, ZNF611, ZNF613, ZNF614, ZNF615, ZNF616, ZNF618, ZNF619, ZNF620, ZNF621, ZNF623, ZNF624
11. ZNF625, ZNF626, ZNF627, ZNF628, ZNF629, ZNF639, ZNF641, ZNF646, ZNF648, ZNF649, ZNF652, ZNF653, ZNF654, ZNF655, ZNF658, ZNF66, ZNF660, ZNF662, ZNF664, ZNF665, ZNF667, ZNF668, ZNF669, ZNF670, ZNF671, ZNF672, ZNF675, ZNF677, ZNF678, ZNF679, ZNF680, ZNF681, ZNF682, ZNF683, ZNF684, ZNF687, ZNF688, ZNF689, ZNF69, ZNF691, ZNF692, ZNF695, ZNF696, ZNF697, ZNF699, ZNF70, ZNF700, ZNF701, ZNF703, ZNF704
12. ZNF705A, ZNF705D, ZNF705G, ZNF706, ZNF707, ZNF709, ZNF71, ZNF710, ZNF711, ZNF713, ZNF714, ZNF718, ZNF721, ZNF726, ZNF727, ZNF729, ZNF730, ZNF74, ZNF740, ZNF746, ZNF747, ZNF749, ZNF750, ZNF75A, ZNF75D, ZNF761, ZNF765, ZNF77, ZNF771, ZNF777, ZNF783, ZNF785, ZNF79, ZNF8, ZNF80, ZNF81, ZNF823, ZNF83, ZNF830, ZNF839, ZNF84, ZNF85, ZNF875, ZNF90, ZNF92, ZNF93, ZNF99, ZSCAN1, ZSCAN10, ZSCAN12
13. ZSCAN16, ZSCAN18, ZSCAN20, ZSCAN21, ZSCAN22, ZSCAN23, ZSCAN25, ZSCAN26, ZSCAN29, ZSCAN31, ZSCAN32, ZSCAN4, ZSCAN5A, ZSCAN9, ZXDA, ZXDB, ZXDC, ZZZ3